Organism: Homo sapiens
Type: enzyme
EC: 2.7.11.1
Location: Cytoplasm
General function: Involved in protein kinase activity
Specific function: Casein kinases are operationally defined by their preferential utilization of acidic proteins such as caseins as substrates. It can phosphorylate a large number of proteins. Participates in Wnt signaling
Domains: Pkinase (PF00069), CK1gamma_C (PF12605)

## Associated metabolites
Adenosine triphosphate; ADP; TGF-beta

## Gene Ontology
Function: atp binding; binding; catalytic activity; transferase activity; protein serine/threonine kinase activity; protein kinase activity; transferase activity, transferring phosphorus-containing groups; kinase activity; nucleoside binding; adenyl ribonucleotide binding; adenyl nucleotide binding; purine nucleoside binding
Process: cellular metabolic process; metabolic process; phosphorus metabolic process; protein amino acid phosphorylation; phosphorylation; phosphate metabolic process

## References
PMID 15489334, PMID 18691976, PMID 19369195, PMID 15057824, PMID 19054851, PMID 17344846, PMID 9403068

Protein: Casein kinase I isoform gamma-2 (gene CSNK1G2, UniProt P78368, HMDBP11582, locus 19p13.3); also called CKI-gamma 2